Organisms with evidence: Arabidopsis thaliana col, Ipomoea batatas, Nicotiana tabacum
Source: MetaCyc

Reactions in order:
1. S-(2E,6E)-farnesyl-L-cysteine + oxygen + H2O => (2E,6E)-farnesal + L-cysteine + hydrogen peroxide (EC 1.8.3.5, 1.8.3.6)
   enzyme: farnesylcysteine lyase [Arabidopsis thaliana], encoded by FCLY (At5g63910); cofactors: FAD; located in vacuolar membrane
2. (2E,6E)-farnesal + NADPH + H+ <=> (2E,6E)-farnesol + NADP+ (EC 1.1.1.216)
   enzyme: farnesol dehydrogenase [Aedes aegypti], encoded by SDR-1 (AaeL_AAEL017302)
   enzyme: farnesol dehydrogenase, gene not recorded
3. CTP + (2E,6E)-farnesol => CDP + (2E,6E)-farnesyl phosphate + H+ (EC 2.7.1.216)
   enzyme: farnesol kinase [Arabidopsis thaliana], encoded by FOLK (At5g58560)
   enzyme: farnesol kinase, gene not recorded
4. (2E,6E)-farnesyl phosphate + CTP => (2E,6E)-farnesyl diphosphate + CDP (EC 2.7.4.32)
   enzyme: farnesyl monophosphate kinase, gene not recorded

Genes (3): FCLY, SDR-1, FOLK

The pathway described above is: farnesylcysteine salvage pathway

Identifier: PWY-6577
Synonyms: farnesylcysteine detoxification pathway; (E; E)-farnesyl diphosphate biosynthesis II; all trans-farnesyl diphosphate biosynthesis II; farnesylcysteine from farnesylated protein salvage pathway
Pathway class: All-Trans-Farnesyl-PP-Biosynthesis; Detoxification
Expected taxonomic range: Viridiplantae
References: PMID 9606952, 9299388, 17425716, 1917931, 10938345, 19969520, 8199308, 2318851, 10557276, 8811180

Summary:
Protein prenylation is an important regulatory modification that can often affect the ability of proteins to interact with membranes or other proteins. Through a series of successive reactions, prenylated proteins typically end up with a C-terminal cysteine residue bearing a farnesylcysteine or geranylgeranylcysteine methyl ester. Therefore, during the process of prenylated protein degradation, S-(2E,6E)-farnesyl-L-cysteine or all-trans-geranylgeranylcysteine are typically released [PMID 17425716, 19969520]. The pathway depicted here shows a way that these isoprenylcysteine compounds can be recycled for further use in the cell while preventing the accumulation of potentially dangerous substances. For instance, free S-(2E,6E)-farnesyl-L-cysteine can cause problems for cells by acting as a competitive inhibitor of regulatory isoprenylcysteine methyltransferases (ICMTs) that modify prenylated proteins [PMID 19969520]. And, (2E,6E)-farnesol can be toxic at high levels [PMID 10938345]. Meanwhile, (2E,6E)-farnesyl diphosphate is an important compound used for protein prenylation, sterol biosynthesis, and sesquiterpene biosynthesis [PMID 10557276].

Although this pathway has been hypothesized to occur in Arabidopsis thaliana col and other important enzymatic activities associated with the pathway have been detected in Nicotiana tabacum and Ipomoea batatas, there is no direct evidence for all of the enzymes present in the pathway in any one species. It is also unclear what other species this pathway is likely to exist in. Given the widespread occurence of prenylated proteins and biosynthetic pathways that utilize (2E,6E)-farnesyl diphosphate in the plant kingdom, numerous plant species may use this pathway. However, there are alternative mechanisms for metabolizing S-(2E,6E)-farnesyl-L-cysteine and farnesylcysteine methyl esters that depend on the activity of flavin-dependent monooxygenases or cysteine Β-lyases shown to exist in pigs and rats [PMID 8199308, 2318851] which may also exist in some plants. Yeast also certainly generate farnesylated proteins [PMID 1917931], but the fate of S-(2E,6E)-farnesyl-L-cysteine and farnesylcysteine methyl esters in fungi is unknown. Currently, there is no evidence for the existence of this pathway in prokaryotes.

Interestingly, blocks in early steps in this pathway can affect biological processes that depend on protein prenylation. For instance, abscisic acid (ABA)-mediated signaling in Arabidopsis thaliana col involves the targeted methylation of the farnesylcysteine residue on prenylated proteins via isoprenylcysteine methyltransferases (ICMTs). Normal ABA signaling is disrupted when mutants with lowered farnesylcysteine lyase activity have elevated levels of free S-(2E,6E)-farnesyl-L-cysteine that acts as a competitive inhibitor of ICMTs [PMID 17425716, 19969520].
